Pathway figure: Narrative Review of Circular RNAs in Brain Development and Diseases of Preterm Infants
Paper: A Narrative Review of Circular RNAs in Brain Development and Diseases of Preterm Infants. Qianying Gu, et al. Front Pediatr. 2021;9:706012. PMC8490812, F2

Caption: Circular RNAs in hypoxic-ischemic encephalopathy and white matter damage. (A) cZNF292 can act as a sponge of miR-22 and then participate in inflammation via wnt/β-catenin pathway of the oxygen-glucose deprivation/reperfusion (OGD/R) cell model. (B) In HIE rats, chr1: 200899066|201028171 can sponge miR-126a and miR-9a during apoptosis. circ-camk4 might participate in neuronal apoptosis by MAPK signaling pathway, which was showed through OGD/R neurons. (C) circ-003342 can sponge miR-143 to associate with vascular endothelium thereby regulate the blood-brain barrier in OGD/R brain microvascular endothelial cells. (D) hsa_circ_0001868, hsa_circ_0083176, hsa_circ_0018401, hsa_circ_0006357, and hsa_circ_0006716 are increased in premature infants serum to be biomarkers of white matter damage. (E) circSATB2 can regulate the extension of axons via animal and cell studies on schizophrenia.
